Organism: Homo sapiens

Complexes listed under this subunit:
[this subunit] x4 [PDB; PDB:7qcu, PDB:6rbf, PDB:7a5o, PDB:7qcl, PDB:6tm2, PDB:7pov, PDB:7qcn, PDB:7pp6]

Subunit: MUC2